HES5 (Homo sapiens): relations recorded in PhosphoSitePlus

HES5 has its phosphorylation controlled by AKT1 [PMID 32055024].